3,6,9-Trihydroxypterocarpan
KEGG compound C01263
Also called: (6aS,11aS)-3,6a,9-Trihydroxypterocarpan; (-)-Glycinol

Properties
  Formula: C15H12O5
  Exact mass: 272.0685
  Mol weight: 272.25

Reactions
  3,9-Dihydroxypterocarpan + [Reduced NADPH---hemoprotein reductase] + Oxygen <=> 3,6,9-Trihydroxypterocarpan + [Oxidized NADPH---hemoprotein reductase] + H2O (R03452, EC 1.14.14.93)
  Dimethylallyl diphosphate + 3,6,9-Trihydroxypterocarpan <=> Diphosphate + Glyceocarpin (R07271, EC 2.5.1.36)
  Dimethylallyl diphosphate + 3,6,9-Trihydroxypterocarpan <=> Diphosphate + 4-Glyceollidin (R07272, EC 2.5.1.36)

Pathways
  Isoflavonoid biosynthesis (map00943)
  Biosynthesis of secondary metabolites (map01110)

Classification
  Lipids > PK  Polyketides > PK12 Flavonoids > PK1207 Pterocarpans
  Phytochemical compounds > Flavonoids > Isoflavonoids > Pterocarpans

Cross-references
  CAS: 69393-95-9
  PubChem: 4482
  LIPIDMAPS: LMPK12070128
  KNApSAcK: C00002532
  NIKKAJI: J156.714D
